Organism: Homo sapiens

Regulation collected from pathway and interaction resources:
Signalling regulators without a cited paper, each activates [this gene product]: IRF7 [Wang]
IRF7 (Interferon regulatory factor 7) induces transcription of [this gene product] [CytReg; PMID 10938111, 11303025, 15699120, 19349300]
IRF3 (Interferon regulatory factor 3) induces transcription of [this gene product] [CytReg; PMID 11303025, 19349300]
IRF5 (Interferon regulatory factor 5) induces transcription of [this gene product] [CytReg; PMID 11303025, 12138184]
IRF1 (Interferon regulatory factor 1) induces transcription of [this gene product] [CytReg; PMID 15699120]
Transcription factors without a cited paper, each regulates transcription of [this gene product]: NFKB1 [HOCOMOCO, KEGG, DoRothEA confidence C]

Intercellular roles and location: extracellular, ligand, secreted

Target: IFNA14
Identifier: P01570
Protein name: Interferon alpha-14